ESRRB: pathway-derived functional interactions
Reactome functional interaction network. Organism: Homo sapiens.

ESRRB is functionally linked, without direction, to [same complex, shared input] MED1, NCOR1, NCOR2.